A biochemical reaction

Equation
Guanidinoproclavaminic acid + H2O <=> Proclavaminic acid + Urea

Compounds
  H2O (C00001, H2O)
  Urea (C00086, CH4N2O)
  Guanidinoproclavaminic acid (C06657, C9H16N4O4)
  Proclavaminic acid (C06658, C8H14N2O4)

Substrate-product pairs
  Guanidinoproclavaminic acid / Proclavaminic acid (RC00024)
  Urea / Guanidinoproclavaminic acid (RC00329)

Pathways
  Clavulanic acid biosynthesis (map00331)
  Metabolic pathways (map01100)
  Biosynthesis of secondary metabolites (map01110)

Modules
  Clavaminate biosynthesis, arginine + glyceraldehyde-3P => clavaminate (M00674)

The reaction described above: amidinoproclavaminate amidinohydrolase
KEGG reaction R05357

Enzymes
  proclavaminate amidinohydrolase (EC 3.5.3.22)

Orthologs
  proclavaminate amidinohydrolase (pah, K12676)

Comment
  pah gene

Cross-references
  RHEA: 17004

References
  McGowan SJ et al. Bacterial production of carbapenems and clavams: evolution of beta-lactam antibiotic pathways. Trends Microbiol 6:203-8 (1998) PMID:9614345
